Itpk1 (MGI:MGI:2446159)
GO-CAM causal activity model. Organism: Mus musculus.

Annotated activities:
- Itpk1 acts causally upstream of or within neural tube development [PMID 19482943]
Other statements:
- Itpk1 (located in apical plasma membrane) [PMID 16537650]